# flavonol-3-O-L-rhamnoside-7-O-glucosyltransferase
KEGG ortholog K22771
Symbol: UGT73C6
EC: 2.4.1.-

[Reactions catalysed]
- Quercitrin + UDP-glucose <=> Quercetin 3-O-rhamnoside 7-O-glucoside + UDP (R09804)
- Afzelin + UDP-glucose <=> Kaempferol 3-O-rhamnoside-7-O-glucoside + UDP (R12047)

[Pathways]
- Flavone and flavonol biosynthesis (map00944)

[Genes in model organisms]
- Arabidopsis thaliana (thale cress): UGT73C6

[Cross-references]
- CAZy: GT1

[References]
- Jones P et al. UGT73C6 and UGT78D1, glycosyltransferases involved in flavonol glycoside biosynthesis in Arabidopsis thaliana. J Biol Chem 278:43910-8 (2003) doi:10.1074/jbc.M303523200
